7,3'-Dihydroxy-4'-methoxy-8-methylflavan
KEGG compound C09646

Properties:
  Formula: C17H18O4
  Exact mass: 286.1205
  Mol weight: 286.32

Classification:
  Lipids > PK  Polyketides > PK12 Flavonoids > PK1202 Flavans, Flavanols and Leucoanthocyanidins
  Phytochemical compounds > Flavonoids > Flavonoids > Flavans

Cross-references:
  CAS: 87733-81-1
  PubChem: 11836
  LIPIDMAPS: LMPK12020239
  KNApSAcK: C00000952
  NIKKAJI: J2.657.438B
